Organism: Homo sapiens
Source: scConnect, family

Members (8):
GPR156, GPR158, GPR179, GPRC5A, GPRC5B, GPRC5C, GPRC5D, GPRC6A

Category: Class C Orphans